Pathway figure: Working model of S
Paper: The oxido-reductase enzyme glutathione peroxidase 4 (GPX4) governs Salmonella Typhimurium-induced neutrophil transepithelial migration. Terence A Agbor, et al. Cell Microbiol. 2014 May;16(9):1339-1353. PMC4146641, Figure 8

Caption: Working model of S. Typhimurium regulation of 12-LOX expression/activity and HXA3synthesis during infection. Infection of intestinal epithelial cells with Salmonella Typhimurium induces an increase in reactive oxygen species (ROS) production, which induces a decrease in GPX4 expression and total cell GPX activity. Treatment of intestinal epithelial cells with the S. Typhimurium effector protein SipA also directly decreased GPX4 expression (dotted lines) through mechanisms yet to be elucidated. The decrease in GPX4 expression and activity results in the accumulation of phospholipid hydroperoxides thereby activating the 12-LOX pathway. Furthermore, S. Typhimurium infection also induces an increase in the expression of 12-LOX. These two events (decrease in GPX activity/expression and increase in 12-LOX expression) culminate in the activation of the 12-LOX pathway of arachidonic acid metabolism leading to the synthesis of HXA3. Synthesized HXA3 is then effluxed across the intestinal epithelial cell membrane by MRP2. Once in the lumen, HXA3 induces transepithelial migration of neutrophils. PLA2 is involved in the release of arachidonic acid from the cell membrane. AA = arachidonic acid, ROS = reactive oxygen species, PLA2 = phospholipase A2, HXA3 = hepoxilin A3, IL-8 = interleuken 8, MRP2 = multidrug resistant associated protein 2.
